Organism: Pseudomonas aeruginosa PAO1
Location: Cytoplasmic Membrane
General function: transport
Specific function: transporter activity, drug transmembrane transporter activity

Protein: probable Resistance-Nodulation-Cell Division (RND) efflux transporter probable RND efflux transporter (mexI, PA4207)